Kinase or kinase group: PKC group
Species: Clupea pallasii
Database: Phospho.ELM

Substrates and sites (3):
- P69011: S6 ARRRRSRRASRPVRRR; S10 ARRRRSRRASRPVRRRRPRR; S22 PVRRRRPRRVSRRRRARRRR; PMID 3142476
- P69009: S21 PVRRRRPRRVSRRRRARRRR; PMID 3142476
- P69013: S8 ARRRRSSSRPIRRRRPRR; PMID 202510
